MNXR106471: diphosphate:acetate phosphotransferase

Reaction: diphosphate + acetate = acetyl phosphate + phosphate
Mass and charge balanced.
Compounds:
- diphosphate (MNXM11; chebi:33019), HO7P2, charge -3, SMILES [H]OP(=O)([O-])OP(=O)([O-])[O-]
- acetate (MNXM26; chebi:30089), C2H3O2, charge -1, SMILES CC(=O)[O-]
- acetyl phosphate (MNXM280; chebi:22191), C2H3O5P, charge -2, SMILES CC(=O)OP(=O)([O-])[O-]
- phosphate (MNXM9; chebi:43474), HO4P, charge -2, SMILES [H]OP(=O)([O-])[O-]
EC numbers: 2.7.2.12 (acetate kinase (diphosphate))

The same reaction in each source database:
- KEGG R00320 (diphosphate:acetate phosphotransferase): Diphosphate + Acetate <=> Orthophosphate + Acetyl phosphate
- MetaCyc ACETATE-KINASE-PYROPHOSPHATE-RXN: acetate + diphosphate = phosphate + acetyl phosphate
- Rhea 24276: acetate + diphosphate = acetyl phosphate + phosphate
- ModelSEED rxn00230 (diphosphate:acetate phosphotransferase; Pyrophosphate:acetate phosphotransferase; R00320; acetate kinase (diphosphate); pyrophosphate-acetate phosphotransferase): PPi + Acetate = Phosphate + Acetylphosphate
- VMH PPIACPT: Acetate + Diphosphate => hydrogenphosphate + Acetyl phosphate
